Arachidonic acid metabolism in an unnamed organism
Subsystem of iRhto1108C (BioModels MODEL2408140001), a genome-scale metabolic model of an unnamed organism. It holds 2 reactions and 1 gene.
The model assigns no subsystems; reactions are grouped by the KEGG pathway of their KEGG reaction, so a group may be only a fragment of its pathway.

- H2O + leukotriene A4 <=> leukotriene B4 in the cytoplasm. leukotriene A4 hydrolase (EC 3.3.2.6), encoded by LAP2. KEGG R03057.
- H2O + leukotriene A4 <=> leukotriene B4 in the nucleus. leukotriene A4 hydrolase (EC 3.3.2.6), encoded by LAP2. KEGG R03057.